Relations of Homo sapiens CCNL2 in PhosphoSitePlus, through Pathway Commons

CCNL2 has its phosphorylation controlled by DYRK1A [PMID 14623875, 16944950, 17081983, 18452278, 18669648, 19276368 and 43 more].